C2orf49 (Homo sapiens): relations recorded in HumanCyc
These relations were computed from reaction records, so a cited paper may support only one of the underlying steps.

C2orf49 catalyses a step that precedes the step catalysed by GUK1 [PMID 8663313, 21311021]; NT5C2 [PMID 10766785, 21311021].